TTC32
Organism: Homo sapiens
Identifier: Q5I0X7
Protein name: Tetratricopeptide repeat protein 32

Regulation collected from pathway and interaction resources:
- AR (Androgen receptor) regulates transcription of TTC32 [HTRIdb; PMID 20610535]
- FOXP3 (Forkhead box protein P3) regulates transcription of TTC32 [HTRIdb; PMID 20554955]

Intercellular roles and location: intracellular